One subsystem of OptFlux repository model iCyj826, a genome-scale metabolic model of an organism that the file does not name: 17 reactions and 17 genes.
The model file names no subsystems; reactions are grouped by the subsystem or pathway that their identifiers have in BiGG, VMH, KEGG or MetaCyc, so a group may be only a fragment of its pathway.

1. ATP:shikimate 3-phosphotransferase, EC 2.7.1.71
   ATP + Shikimate => H+ + ADP + 3-phosphoshikimate  (cytosol)
   Genes: Cyan7822_5441

2. Phosphoenolpyruvate:3-phosphoshikimate, EC 2.5.1.19
   Phosphoenolpyruvate + 3-phosphoshikimate <=> Phosphate + 5-O--1-Carboxyvinyl-3-phosphoshikimate  (cytosol)
   Genes: Cyan7822_1588

3. 5-O-(1-Carboxyvinyl)-3-phosphoshikimate phosphate-lyase, EC 4.2.3.5
   5-O--1-Carboxyvinyl-3-phosphoshikimate => H+ + Phosphate + Chorismate  (cytosol)
   Genes: Cyan7822_5111

4. Chorismate pyruvate-lyase (amino-accepting), EC 4.1.3.27
   NH3 + Chorismate => H2O + Pyruvate + H+ + Anthranilate  (cytosol)
   Genes: Cyan7822_2513 and Cyan7822_2987

5. N-(5-Phospho-D-ribosyl)anthranilate:pyrophosphate, EC 2.4.2.18
   PRPP + Anthranilate => PPi + N-5-phosphoribosyl-anthranilate  (cytosol)
   Genes: Cyan7822_2513

6. N-(5-Phospho-beta-D-ribosyl)anthranilate ketol-isomerase, EC 5.3.1.24
   N-5-phosphoribosyl-anthranilate <=> 1-(2-carboxyphenylamino)-1-deoxyribulose 5-phosphate  (cytosol)
   Genes: Cyan7822_3381

7. 1-(2-Carboxyphenylamino)-1-deoxy-D-ribulose-5-phosphate, EC 4.1.1.48
   H+ + 1-(2-carboxyphenylamino)-1-deoxyribulose 5-phosphate => H2O + CO2 + Indoleglycerol phosphate  (cytosol)
   Genes: Cyan7822_1287

8. (1S,2R)-1-C-(indol-3-yl)glycerol 3-phosphate, EC 4.2.1.20
   Indoleglycerol phosphate <=> Glyceraldehyde3-phosphate + indol  (cytosol)
   Genes: Cyan7822_2350 and Cyan7822_1283

9. L-Serine hydro-lyase (adding indoleglycerol-phosphate), EC 4.2.1.20
   L-Serine + indol => H2O + L-Tryptophan  (cytosol)
   Genes: Cyan7822_2350 and Cyan7822_1283

10. Chorismate pyruvate-lyase (amino-accepting), EC 4.1.3.27
   L-Glutamine + Chorismate => L-Glutamate + Pyruvate + H+ + Anthranilate  (cytosol)
   Genes: Cyan7822_2513 and Cyan7822_2987

11. Chorismate pyruvatemutase, EC 5.4.99.5
   Chorismate => Prephenate  (cytosol)
   Genes: Cyan7822_5596

12. Prephenate hydro-lyase (decarboxylating), EC 4.2.1.51
   H+ + Prephenate => H2O + CO2 + Phenylpyruvate  (cytosol)
   Genes: Cyan7822_2141

13. Prephenate:NAD+ oxidoreductase(decarboxylating), EC 1.3.1.12
   NAD + Prephenate => NADH + CO2 + p-hydroxyphenylpyruvate  (cytosol)
   Genes: Cyan7822_3353

14. Shikimate:NADP+ 5-oxidoreductase, EC 1.1.1.25
   NADP + Shikimate <=> H+ + NADPH + 3-Dehydroshikimate  (cytosol)
   Genes: Cyan7822_5300

15. 3-Dehydroquinate hydro-lyase, EC 4.2.1.10
   5-Dehydroquinate <=> H2O + 3-Dehydroshikimate  (cytosol)
   Genes: Cyan7822_1461

16. Phosphoenolpyruvate:D-erythrose-4-phosphate, EC 4.1.2.15
   H2O + Phosphoenolpyruvate + D-Erythrose4-phosphate => H+ + Phosphate + DAHP  (cytosol)
   Genes: Cyan7822_2876

17. 2-Dehydro-3-deoxy-D-arabino-heptonate 7-phosphate phosphate-lyase, EC 4.2.3.4
   DAHP => H+ + Phosphate + 5-Dehydroquinate  (cytosol)
   Genes: Cyan7822_2414 or Cyan7822_1617

Subsystem: Phenylalanine, tyrosine and tryptophan biosynthesis